# HRASLS5 (Phospholipase A and acyltransferase 5, Q96KN8), Homo sapiens

Lipid metabolism enzyme curated in SwissLipids (SLP:000001126). Curated reactions: 5.

- 1,2-di-(9Z-octadecenoyl)-sn-glycero-3-phosphoethanolamine + 1,2-dihexadecanoyl-sn-glycero-3-phosphocholine => H+ + 1,2-di(9Z-octadecenoyl)-sn-glycero-3-phospho-(N-hexadecanoyl)-ethanolamine + 1-hexadecanoyl-sn-glycero-3-phosphocholine [RHEA:45177]
- 1,2-dihexadecanoyl-sn-glycero-3-phosphocholine + 1,2-di-(9Z-octadecenoyl)-sn-glycero-3-phosphoethanolamine => H+ + 1,2-di(9Z-octadecenoyl)-sn-glycero-3-phospho-(N-hexadecanoyl)-ethanolamine + 2-hexadecanoyl-sn-glycero-3-phosphocholine [RHEA:45173]
- 1-hexadecanoyl-2-(5Z,8Z,11Z,14Z-eicosatetraenoyl)-sn-glycero-3-phosphocholine + 1,2-di-(9Z-octadecenoyl)-sn-glycero-3-phosphoethanolamine => H+ + 1-hexadecanoyl-sn-glycero-3-phosphocholine + 1,2-di-(9Z-octadecenoyl)-sn-glycero-3-phospho-(N-(5Z,8Z,11Z,14Z-eicosatetraenoyl))-ethanolamine [RHEA:45477]
- 1 1,2-diacyl-sn-glycero-3-phosphocholine + 1 1,2-diacyl-sn-glycero-3-phosphoethanolamine => 1 1-acyl-sn-glycero-3-phosphocholine + 1 H+ + 1 N-acyl-1,2-diacyl-sn-glycero-3-phosphoethanolamine [RHEA:45193]
- 1 1,2-diacyl-sn-glycero-3-phosphoethanolamine + 1 1,2-diacyl-sn-glycero-3-phosphocholine => 1 H+ + 1 2-acyl-sn-glycero-3-phosphocholine + 1 N-acyl-1,2-diacyl-sn-glycero-3-phosphoethanolamine [RHEA:45189]